MNXR160333: Delta 4 desaturase (14:0/22:6(4Z,7Z,10Z,13Z,16Z,19Z))(PC sn-2)

Reaction: Phosphatidylcholine(14:0/22:5(7Z,10Z,13Z,16Z,19Z)) (MNXM1093715) + 2 NADH (MNXM10) + 2 Ferricytochrome b5 (MNXM726596) + O2 (MNXM735438) = Phosphatidylcholine(14:0/22:6(4Z,7Z,10Z,13Z,16Z,19Z)) (MNXM1093716) + 2 Ferrocytochrome b5 (MNXM726614) + 2 NAD(+) (MNXM8) + 2 H2O (WATER)
Not balanced or not checked.
Compounds:
- Phosphatidylcholine(14:0/22:5(7Z,10Z,13Z,16Z,19Z)) (MNXM1093715; biggM:pc140225n3)
- NADH (MNXM10; chebi:57945), C21H27N7O14P2, charge -2, SMILES NC(=O)C1=CN([C@@H]2O[C@H](COP(=O)([O-])OP(=O)([O-])OC[C@H]3O[C@@H](N4C=NC5=C4N=CN=C5N)[C@H](O)[C@@H]3O)[C@@H](O)[C@H]2O)C=CC1
- Ferricytochrome b5 (MNXM726596; biggM:ficytb5)
- O2 (MNXM735438; chebi:15379), O2, charge 0, SMILES O=O
- Phosphatidylcholine(14:0/22:6(4Z,7Z,10Z,13Z,16Z,19Z)) (MNXM1093716; biggM:pc140226n3)
- Ferrocytochrome b5 (MNXM726614; biggM:focytb5)
- NAD(+) (MNXM8; chebi:57540), C21H26N7O14P2, charge -1, SMILES NC(=O)C1=CC=C[N+]([C@@H]2O[C@H](COP(=O)([O-])OP(=O)([O-])OC[C@H]3O[C@@H](N4C=NC5=C4N=CN=C5N)[C@H](O)[C@@H]3O)[C@@H](O)[C@H]2O)=C1
- H2O (WATER; mnx:WATER), H2O, charge 0, SMILES [H]O[H]

The same reaction in each source database:
- BiGG PCD4DS_MYRS_DHA_sn2_c (Delta 4 desaturase (14:0/22:6(4Z,7Z,10Z,13Z,16Z,19Z))(PC sn-2)): 2 H2O H2O + 2 Nicotinamide adenine dinucleotide + 2 Ferrocytochrome b5 + Phosphatidylcholine(14:0/22:6(4Z,7Z,10Z,13Z,16Z,19Z)) = 2 Nicotinamide adenine dinucleotide - reduced + O2 O2 + 2 Ferricytochrome b5 + Phosphatidylcholine(14:0/22:5(7Z,10Z,13Z,16Z,19Z))
